UGT1A3 (Homo sapiens): relations recorded in PhosphoSitePlus

UGT1A3 has its phosphorylation controlled by PRKCA [PMID 26094731].